Menaquinone biosynthesis in Dictyostelium discoideum (Social amoeba)

Class: Quinol/quinone metabolism

Member: UbiA prenyltransferase domain-containing protein 1, gene ubiad1, UniProt Q54K99, EC 2.5.1.-
  menadiol + (2E,6E,10E)-geranylgeranyl diphosphate => menaquinol-4 + diphosphate [RHEA:74083]
  Location: Endoplasmic reticulum membrane; Multi-pass membrane protein. Golgi apparatus membrane; Multi-pass membrane protein
  Evidence for the pathway: by similarity
